Curated chemical-gene interactions, Comparative Toxicogenomics Database
Organism: Mus musculus

The compound results in decreased expression of mRNA:
- Bglap, Rcan1, Runx2, Sp7, Wnt10b, Wnt11 (PMID 32220932)

The compound results in increased expression of mRNA:
- Acan, Dkk1, Sox9 (PMID 32220932)

The compound affects the localization of protein:
- Ctnnb1, Nfatc1 (PMID 32220932)

The compound affects the phosphorylation of protein:
- Gsk3b (PMID 32220932)

The compound results in increased expression of protein:
- Sox9 (PMID 32220932)

Effects on cell and tissue processes:
- the compound affects the reaction [PPP3CA protein modified form affects the reaction [CALR protein affects bone mineralization]], in Embryo, Mammalian, Stem Cells (PMID 32220932)
- the compound results in decreased bone mineralization, in Embryo, Mammalian, Stem Cells (PMID 32220932)

Compound: A 285222 (MeSH C494244)
